Koduru2022 - Leuconostoc mesenteroides subsp. mesenteroides ATCC 8293 (BioModels MODEL2311240001): Glycine, serine and threonine metabolism
Organism: Leuconostoc mesenteroides subsp. mesenteroides ATCC 8293
15 reactions and 12 genes.

1. glycerate dehydrogenase (HPYRRx), EC 1.1.1.29
   H+ + Hydroxypyruvate + NADH <=> (R)-Glycerate + NAD+  (cytoplasm)
   Genes: LEUM_RS04735

2. phosphoglycerate dehydrogenase (PGCD), EC 1.1.1.95
   3-Phospho-D-glycerate + NAD+ <=> 3-Phosphohydroxypyruvate + H+ + NADH  (cytoplasm)
   Genes: LEUM_RS07150

3. phosphoserine transaminase (PSERT), EC 2.6.1.52
   3-Phosphohydroxypyruvate + L-Glutamate => 2-Oxoglutarate + O-Phospho-L-serine  (cytoplasm)
   Genes: serC

4. N-methyltryptophan oxidase (MTRPOX), EC 1.5.3.2
   N-Methyltryptophan + H2O + Oxygen => Formaldehyde + Hydrogen peroxide + L-Tryptophan  (cytoplasm)
   Genes: solA

5. homoserine kinase (HSK), EC 2.7.1.39
   ATP + L-Homoserine => ADP + H+ + O-Phospho-L-homoserine  (cytoplasm)
   Genes: thrB

6. threonine synthase (THRS), EC 4.2.3.1
   H2O + O-Phospho-L-homoserine => Phosphate + L-Threonine  (cytoplasm)
   Genes: thrC

7. L-threonine dehydrogenase (THRD), EC 1.1.1.103
   NAD+ + L-Threonine => L-2-Amino-3-oxobutanoic acid + 2 H+ + NADH  (cytoplasm)
   Genes: LEUM_RS02945 or LEUM_RS04445

8. L-serine ammonia-lyase (SER_AL), EC 4.3.1.19
   L-Threonine => 2-Oxobutanoate + Ammonium  (cytoplasm)
   Genes: ilvA

9. threonine aldolase (THRA), EC 4.1.2.5
   L-Threonine <=> Acetaldehyde + Glycine  (cytoplasm)
   Genes: glyA

10. Glycine oxidase (GLYOXa), EC 1.4.3.19
   Glycine + Oxygen => Hydrogen peroxide + iminoglycine  (cytoplasm)
   Genes: solA

11. Glycine oxidase (GLYOXb), EC 1.4.3.19
   H2O + H+ + iminoglycine => Glyoxalate + Ammonium  (cytoplasm)
   Genes: solA

12. threonine synthase (4HTHRS), EC 4.2.3.1
   H2O + 4-(Phosphonooxy)-threonine => 4 hydroxythreonine + Phosphate  (cytoplasm)
   Genes: thrC

13. L-serine deaminase (SERD_L), EC 4.3.1.17
   L-Serine => Ammonium + Pyruvate  (cytoplasm)
   Genes: ilvA

14. L-homeserine ammonia-lyase (CYSTGS), EC 4.4.1.1
   L-Homoserine => 2-Oxobutanoate + Ammonium  (cytoplasm)
   Genes: LEUM_RS06290

15. S aminomethyldihydrolipoylprotein 6S tetrahydrofolate aminomethyltransferase ammonia forming (AMDHAT), EC 2.1.2.10
   S aminomethyldihydrolipoamide + 5,6,7,8-Tetrahydrofolate => Lipoamide + 5,10-Methylenetetrahydrofolate + Ammonia  (cytoplasm)
   Genes: purN

Genes: LEUM_RS02945, LEUM_RS04445, LEUM_RS04735, LEUM_RS07150, solA, serC, thrB, thrC, ilvA, LEUM_RS06290, glyA, purN